butachlor
Mus musculus, Comparative Toxicogenomics Database, MeSH C054409

Butachlor results in decreased expression of mRNA:
- Apaf1, Atg5, Casp3, Casp9, Cycs, Il10, Mtor, Sqstm1, Tnf (PMID 34351278)

Butachlor results in increased expression of protein:
- Alb, Atg5, Map1lc3b (PMID 34351278)

Butachlor results in decreased expression of protein:
- Sqstm1 (PMID 34351278)

Effects on cell and tissue processes:
- butachlor affects cholesterol metabolic process, in Serum (PMID 34351278)
- [butachlor affects cholesterol metabolic process] which results in increased abundance of Cholesterol, in Serum (PMID 34351278)
- butachlor affects glutamate metabolic process, in Serum (PMID 34351278)
- [butachlor affects glutamate metabolic process] which results in increased abundance of Glutamic Acid, in Serum (PMID 34351278)
- butachlor results in increased leukocyte migration involved in inflammatory response, in Spleen (PMID 34351278)
- butachlor affects triglyceride metabolic process, in Serum (PMID 34351278)
- [butachlor affects triglyceride metabolic process] which results in increased abundance of Triglycerides, in Serum (PMID 34351278)
